a 5'-end phospho-ribonucleoside-ribonucleotide-RNA (cpd42799) in ModelSEED biochemistry

Formed in:
- H2O + ATP + NTP + a 5'-end ribonucleotide-RNA <=> 2 PPi + AMP + H+ + a 5'-end phospho-ribonucleoside-ribonucleotide-RNA (rxn54304)
- H2O + a 5'-end NTP-ribonucleotide-RNA <=> PPi + H+ + a 5'-end phospho-ribonucleoside-ribonucleotide-RNA (rxn54307)